a trisaccharide (cpd45140) in ModelSEED biochemistry

MetaCyc Trisaccharides

Formed in:
- a trisaccharide [inside] <=> a trisaccharide [outside] (rxn58719)